Pathway figure: Glycerolipid biosynthesis in A
Paper: Plant lipidomics based on hydrophilic interaction chromatography coupled to ion trap time-of-flight mass spectrometry. Yozo Okazaki, et al. Metabolomics. 2013 Mar;9(Suppl 1):121-131. PMC3580141, F1

Caption: Glycerolipid biosynthesis in A. thaliana leave. An abbreviated biosynthetic scheme for the major plant glycerolipids is represented. Breaks in the pathway represent the mutation sites described in case studies 1 and 2. The set of reactions occurring within the chloroplast are termed the “prokaryotic pathway” and those that involve glycerolipid synthesis in the ER and subsequent transfer to the chloroplast constitute the “eukaryotic pathway”. Dashed arrows indicate the enhanced biosynthetic pathway of oligogalactolipids in the tgd3 mutant. For simplification, another pathway to transport ER-derived glycerolipid to chloroplasts, mediated by lipin-like phosphatases, is omitted (Nakamura et al. ). This metabolic pathway is illustrated according to Somerville et al. (Somerville et al. ) with modifications. ACP acyl carrier protein, PA phosphatidic acid, DAG diacylglycerol, PhosCho phosphocholine, PhosGly phosphoglycerol, t16:1 hexadec-3-trans-enoic acid, SQ sulfoquinovose, GGGT galactolipid:galactolipid galactosyltransferase, βGalβGal Gal(β1 → 6)βGal, βGalαGal Gal(β1 → 6)αGal
